heme acquisition protein HasAp (hasAp, PA3407)

Organism: Pseudomonas aeruginosa PAO1
Location: Extracellular
General function: transport

Gene Ontology:
Process: transport